Network: TRK fusion kinase to RAS-ERK signaling pathway
KEGG network element N00009, Homo sapiens
Type: Variant

[Definition]
TRK* -> RAS -> RAF -> MEK -> ERK

[Steps]
1) TRK* (NTRK1*) activates RAS (HRAS, KRAS, NRAS).
2) RAS activates RAF (ARAF, BRAF, RAF1).
3) RAF activates MEK (MAP2K1, MAP2K2).
4) MEK activates ERK (MAPK1, MAPK3).

[Variants]
  4914v1 (TRK*)  TRK fusion

[Genes]
  NTRK1; neurotrophic receptor tyrosine kinase 1 (GeneID 4914)
  HRAS; HRas proto-oncogene, GTPase (GeneID 3265)
  KRAS; KRAS proto-oncogene, GTPase (GeneID 3845)
  NRAS; NRAS proto-oncogene, GTPase (GeneID 4893)
  ARAF; A-Raf proto-oncogene, serine/threonine kinase (GeneID 369)
  BRAF; B-Raf proto-oncogene, serine/threonine kinase (GeneID 673)
  RAF1; Raf-1 proto-oncogene, serine/threonine kinase (GeneID 5894)
  MAP2K1; mitogen-activated protein kinase kinase 1 (GeneID 5604)
  MAP2K2; mitogen-activated protein kinase kinase 2 (GeneID 5605)
  MAPK1; mitogen-activated protein kinase 1 (GeneID 5594)
  MAPK3; mitogen-activated protein kinase 3 (GeneID 5595)

[Network maps]
  Thyroid cancer (nt06274)
  ERK signaling (cancer) (nt06210)

[Pathways]
  Thyroid cancer (hsa05216)

[Diseases]
  Thyroid cancer (H00032)

[References]
  Kondo T et al. Pathogenetic mechanisms in thyroid follicular-cell neoplasia. Nat Rev Cancer 6:292-306 (2006) doi:10.1038/nrc1836
  Gimm O. Thyroid cancer. Cancer Lett 163:143-56 (2001) doi:10.1016/S0304-3835(00)00697-2
